Glucocorticoid deficiency with achalasia
Organism: Homo sapiens
Source: DisGeNet, disease

Members (3):
1. AAAS, GMPPA, TRAPPC11